Organism: Penicillium shearii (Eupenicillium shearii)

Member: Non-reducing polyketide synthase esdpA, gene esdpA, UniProt A0A8D5M692, EC 2.3.1.-
  Cofactors: pantetheine 4'-phosphate
  Function: Non-reducing polyketide synthase; part of the cluster that mediates the biosynthesis of shearones, diterpenoid pyrones (DPs) which are structurally diverse meroterpenoids consisting of a diterpene linked by a pyrone, and which may exhibit a range of bioactivities (PubMed:35057611). Within the pathway, esdpA takes part to the biosynthesis of the molecular scaffold via the production of the alpha-pyrone from one molecule of acetyl-CoA, two molecules of malonyl-CoA and one molecule of S-adenosyl-L-methionine (SAM) (PubMed:35057611). The molecular scaffold is commonly biosynthesized by a series of enzymes including the non-reducing polyketide synthase (NR-PKS) esdpA that generates an alpha-pyrone; the prenyltransferase esdpC that attaches a geranylgeranyl pyrophosphate (GGPP) produced by the GGPP synthase (GGPPS) esdpD onto the pyrone unit; the FAD-dependent monooxygenase esdpE that converts an olefin on the diterpene unit into an epoxide; and the terpene cyclase esdpB that catalyzes the cyclization reactions to give the molecular backbone shearone A (PubMed:35057611). In the modification steps, esdpF oxidizes the hydroxy group to a ketone at C-3 and esdpG then attaches hydroxy groups at both C-11 and C-12. After that, esdpI hydroxylates at C-20 and esdpH hydroxylates at C-6'. The ether bridge is generated by nucleophilic attack of the hydroxy group at C-20 to the carbonyl carbon at C-3. EsdpH can also functions prior to esdpI. The different combinations of these modification enzymes lead to the production of diverse shearone derivatives, shearone I being the end product of the pathway (PubMed:35057611). The alpha-ketoglutarate-dependent dioxygenase esdpJ does not seem to be involved in this pathway (PubMed:35057611).
  Evidence for the pathway: experimental (PMID:35057611)
Member: Terpene cyclase esdpB, gene esdpB, UniProt A0A8D5M7T9, EC 4.2.3.-
  Location: Membrane; Multi-pass membrane protein
  Function: Terpene cyclase; part of the cluster that mediates the biosynthesis of shearones, diterpenoid pyrones (DPs) which are structurally diverse meroterpenoids consisting of a diterpene linked by a pyrone, and which may exhibit a range of bioactivities (PubMed:35057611). Within the pathway, esdpB takes part to the biosynthesis of the molecular scaffold by catalyzing the cyclization of the prenyl group initiated by protonation and ring-opening of the epoxide to produce the diterpenoid pyrone scaffold (PubMed:35057611). The molecular scaffold is commonly biosynthesized by a series of enzymes including the non-reducing polyketide synthase (NR-PKS) esdpA that generates an alpha-pyrone; the prenyltransferase esdpC that attaches a geranylgeranyl pyrophosphate (GGPP) produced by the GGPP synthase (GGPPS) esdpD onto the pyrone unit; the FAD-dependent monooxygenase esdpE that converts an olefin on the diterpene unit into an epoxide; and the terpene cyclase esdpB that catalyzes the cyclization reactions to give the molecular backbone shearone A (PubMed:35057611). In the modification steps, esdpF oxidizes the hydroxy group to a ketone at C-3 and esdpG then attaches hydroxy groups at both C-11 and C-12. After that, esdpI hydroxylates at C-20 and esdpH hydroxylates at C-6'. The ether bridge is generated by nucleophilic attack of the hydroxy group at C-20 to the carbonyl carbon at C-3. EsdpH can also functions prior to esdpI. The different combinations of these modification enzymes lead to the production of diverse shearone derivatives, shearone I being the end product of the pathway (PubMed:35057611). The alpha-ketoglutarate-dependent dioxygenase esdpJ does not seem to be involved in this pathway (PubMed:35057611).
  Evidence for the pathway: experimental (PMID:35057611)
Member: Polyprenyl transferase esdpC, gene esdpC, UniProt A0A8D5M7V9, EC 2.5.1.-
  Cofactors: Mg(2+)
  Location: Membrane; Multi-pass membrane protein
  Function: olyprenyl transferase; part of the cluster that mediates the biosynthesis of shearones, diterpenoid pyrones (DPs) which are structurally diverse meroterpenoids consisting of a diterpene linked by a pyrone, and which may exhibit a range of bioactivities (PubMed:35057611). Within the pathway, esdpC takes part to the biosynthesis of the molecular scaffold by catalyzing the C-3 geranylgeranylation reaction of the alpha-pyrone produced by esdpA (PubMed:35057611). The molecular scaffold is commonly biosynthesized by a series of enzymes including the non-reducing polyketide synthase (NR-PKS) esdpA that generates an alpha-pyrone; the prenyltransferase esdpC that attaches a geranylgeranyl pyrophosphate (GGPP) produced by the GGPP synthase (GGPPS) esdpD onto the pyrone unit; the FAD-dependent monooxygenase esdpE that converts an olefin on the diterpene unit into an epoxide; and the terpene cyclase esdpB that catalyzes the cyclization reactions to give the molecular backbone shearone A (PubMed:35057611). In the modification steps, esdpF oxidizes the hydroxy group to a ketone at C-3 and esdpG then attaches hydroxy groups at both C-11 and C-12. After that, esdpI hydroxylates at C-20 and esdpH hydroxylates at C-6'. The ether bridge is generated by nucleophilic attack of the hydroxy group at C-20 to the carbonyl carbon at C-3. EsdpH can also functions prior to esdpI. The different combinations of these modification enzymes lead to the production of diverse shearone derivatives, shearone I being the end product of the pathway (PubMed:35057611). The alpha-ketoglutarate-dependent dioxygenase esdpJ does not seem to be involved in this pathway (PubMed:35057611).
  Evidence for the pathway: experimental (PMID:35057611)
Member: Geranylgeranyl pyrophosphate synthase esdpD, gene esdpD, UniProt A0A8D5M3Y5, EC 2.5.1.-, 2.5.1.1, 2.5.1.29, 2.5.1.10
  isopentenyl diphosphate + dimethylallyl diphosphate = (2E)-geranyl diphosphate + diphosphate [RHEA:22408]
  isopentenyl diphosphate + (2E)-geranyl diphosphate = (2E,6E)-farnesyl diphosphate + diphosphate [RHEA:19361]
  isopentenyl diphosphate + (2E,6E)-farnesyl diphosphate = (2E,6E,10E)-geranylgeranyl diphosphate + diphosphate [RHEA:17653]
  Cofactors: Mg(2+)
  Evidence for the pathway: experimental (PMID:35057611)
Member: FAD-dependent monooxygenase esdpE, gene esdpE, UniProt A0A8D5M3V0, EC 1.-.-.-
  Cofactors: FAD
  Location: Membrane; Single-pass membrane protein
  Function: FAD-dependent monooxygenase; part of the cluster that mediates the biosynthesis of shearones, diterpenoid pyrones (DPs) which are structurally diverse meroterpenoids consisting of a diterpene linked by a pyrone, and which may exhibit a range of bioactivities (PubMed:35057611). Within the pathway, esdpE takes part to the biosynthesis of the molecular scaffold by catalyzing the formation of an (S)-epoxide ring at the terminal olefin of the geranylgeranyl group (PubMed:35057611). The molecular scaffold is commonly biosynthesized by a series of enzymes including the non-reducing polyketide synthase (NR-PKS) esdpA that generates an alpha-pyrone; the prenyltransferase esdpC that attaches a geranylgeranyl pyrophosphate (GGPP) produced by the GGPP synthase (GGPPS) esdpD onto the pyrone unit; the FAD-dependent monooxygenase esdpE that converts an olefin on the diterpene unit into an epoxide; and the terpene cyclase esdpB that catalyzes the cyclization reactions to give the molecular backbone shearone A (PubMed:35057611). In the modification steps, esdpF oxidizes the hydroxy group to a ketone at C-3 and esdpG then attaches hydroxy groups at both C-11 and C-12. After that, esdpI hydroxylates at C-20 and esdpH hydroxylates at C-6'. The ether bridge is generated by nucleophilic attack of the hydroxy group at C-20 to the carbonyl carbon at C-3. EsdpH can also functions prior to esdpI. The different combinations of these modification enzymes lead to the production of diverse shearone derivatives, shearone I being the end product of the pathway (PubMed:35057611). The alpha-ketoglutarate-dependent dioxygenase esdpJ does not seem to be involved in this pathway (PubMed:35057611).
  Evidence for the pathway: experimental (PMID:35057611)
Member: Short-chain dehydrogenase/reductase esdpF, gene esdpF, UniProt A0A8D5M6H6, EC 1.1.1.-
  Function: Short-chain dehydrogenase/reductase; part of the cluster that mediates the biosynthesis of shearones, diterpenoid pyrones (DPs) which are structurally diverse meroterpenoids consisting of a diterpene linked by a pyrone, and which may exhibit a range of bioactivities (PubMed:35057611). Within the pathway, esdpF takes part in the molecular scaffold modification via the oxidition of the hydroxy group of shearone A to a ketone at C-3 to form shearone B (PubMed:35057611). The molecular scaffold is commonly biosynthesized by a series of enzymes including the non-reducing polyketide synthase (NR-PKS) esdpA that generates an alpha-pyrone; the prenyltransferase esdpC that attaches a geranylgeranyl pyrophosphate (GGPP) produced by the GGPP synthase (GGPPS) esdpD onto the pyrone unit; the FAD-dependent monooxygenase esdpE that converts an olefin on the diterpene unit into an epoxide; and the terpene cyclase esdpB that catalyzes the cyclization reactions to give the molecular backbone shearone A (PubMed:35057611). In the modification steps, esdpF oxidizes the hydroxy group to a ketone at C-3 and esdpG then attaches hydroxy groups at both C-11 and C-12. After that, esdpI hydroxylates at C-20 and esdpH hydroxylates at C-6'. The ether bridge is generated by nucleophilic attack of the hydroxy group at C-20 to the carbonyl carbon at C-3. EsdpH can also functions prior to esdpI. The different combinations of these modification enzymes lead to the production of diverse shearone derivatives, shearone I being the end product of the pathway (PubMed:35057611). The alpha-ketoglutarate-dependent dioxygenase esdpJ does not seem to be involved in this pathway (PubMed:35057611).
  Evidence for the pathway: experimental (PMID:35057611)
Member: Cytochrome P450 monooxygenase esdpG, gene esdpG, UniProt A0A8D5M8I1, EC 1.-.-.-
  Cofactors: heme
  Location: Membrane; Single-pass membrane protein
  Function: Cytochrome P450 monooxygenasee; part of the cluster that mediates the biosynthesis of shearones, diterpenoid pyrones (DPs) which are structurally diverse meroterpenoids consisting of a diterpene linked by a pyrone, and which may exhibit a range of bioactivities (PubMed:35057611). Within the pathway, esdpG takes part in the molecular scaffold modification via the hydroxylation at C-11 and C-12 and can transform shearone A into shearone C and shearone B into shearone D (PubMed:35057611). The molecular scaffold is commonly biosynthesized by a series of enzymes including the non-reducing polyketide synthase (NR-PKS) esdpA that generates an alpha-pyrone; the prenyltransferase esdpC that attaches a geranylgeranyl pyrophosphate (GGPP) produced by the GGPP synthase (GGPPS) esdpD onto the pyrone unit; the FAD-dependent monooxygenase esdpE that converts an olefin on the diterpene unit into an epoxide; and the terpene cyclase esdpB that catalyzes the cyclization reactions to give the molecular backbone shearone A (PubMed:35057611). In the modification steps, esdpF oxidizes the hydroxy group to a ketone at C-3 and esdpG then attaches hydroxy groups at both C-11 and C-12. After that, esdpI hydroxylates at C-20 and esdpH hydroxylates at C-6'. The ether bridge is generated by nucleophilic attack of the hydroxy group at C-20 to the carbonyl carbon at C-3. EsdpH can also functions prior to esdpI. The different combinations of these modification enzymes lead to the production of diverse shearone derivatives, shearone I being the end product of the pathway (PubMed:35057611). The alpha-ketoglutarate-dependent dioxygenase esdpJ does not seem to be involved in this pathway (PubMed:35057611).
  Evidence for the pathway: experimental (PMID:35057611)
Member: Cytochrome P450 monooxygenase esdpH, gene esdpH, UniProt A0A8D5RWG4, EC 1.-.-.-
  Cofactors: heme
  Location: Membrane; Single-pass membrane protein
  Function: Cytochrome P450 monooxygenase; part of the cluster that mediates the biosynthesis of shearones, diterpenoid pyrones (DPs) which are structurally diverse meroterpenoids consisting of a diterpene linked by a pyrone, and which may exhibit a range of bioactivities (PubMed:35057611). Within the pathway, esdpH takes part in the molecular scaffold modification via the hydroxylation at C-6' and can transform shearone C into shearone E, shearone D into shearone F, and shearone H into shearone I, the latter being the final product of the pathway (PubMed:35057611). The molecular scaffold is commonly biosynthesized by a series of enzymes including the non-reducing polyketide synthase (NR-PKS) esdpA that generates an alpha-pyrone; the prenyltransferase esdpC that attaches a geranylgeranyl pyrophosphate (GGPP) produced by the GGPP synthase (GGPPS) esdpD onto the pyrone unit; the FAD-dependent monooxygenase esdpE that converts an olefin on the diterpene unit into an epoxide; and the terpene cyclase esdpB that catalyzes the cyclization reactions to give the molecular backbone shearone A (PubMed:35057611). In the modification steps, esdpF oxidizes the hydroxy group to a ketone at C-3 and esdpG then attaches hydroxy groups at both C-11 and C-12. After that, esdpI hydroxylates at C-20 and esdpH hydroxylates at C-6'. The ether bridge is generated by nucleophilic attack of the hydroxy group at C-20 to the carbonyl carbon at C-3. EsdpH can also functions prior to esdpI. The different combinations of these modification enzymes lead to the production of diverse shearone derivatives, shearone I being the end product of the pathway (PubMed:35057611). The alpha-ketoglutarate-dependent dioxygenase esdpJ does not seem to be involved in this pathway (PubMed:35057611).
  Evidence for the pathway: experimental (PMID:35057611)
Member: Cytochrome P450 monooxygenase esdpI, gene esdpI, UniProt A0A8D5RY40, EC 1.-.-.-
  Cofactors: heme
  Location: Membrane; Single-pass membrane protein
  Function: Cytochrome P450 monooxygenase; part of the cluster that mediates the biosynthesis of shearones, diterpenoid pyrones (DPs) which are structurally diverse meroterpenoids consisting of a diterpene linked by a pyrone, and which may exhibit a range of bioactivities (PubMed:35057611). Within the pathway, esdpI takes part in the molecular scaffold modification via the hydroxylation at C-20 and can transform shearone C into shearone G (PubMed:35057611). The molecular scaffold is commonly biosynthesized by a series of enzymes including the non-reducing polyketide synthase (NR-PKS) esdpA that generates an alpha-pyrone; the prenyltransferase esdpC that attaches a geranylgeranyl pyrophosphate (GGPP) produced by the GGPP synthase (GGPPS) esdpD onto the pyrone unit; the FAD-dependent monooxygenase esdpE that converts an olefin on the diterpene unit into an epoxide; and the terpene cyclase esdpB that catalyzes the cyclization reactions to give the molecular backbone shearone A (PubMed:35057611). In the modification steps, esdpF oxidizes the hydroxy group to a ketone at C-3 and esdpG then attaches hydroxy groups at both C-11 and C-12. After that, esdpI hydroxylates at C-20 and esdpH hydroxylates at C-6'. The ether bridge is generated by nucleophilic attack of the hydroxy group at C-20 to the carbonyl carbon at C-3. EsdpH can also functions prior to esdpI. The different combinations of these modification enzymes lead to the production of diverse shearone derivatives, shearone I being the end product of the pathway (PubMed:35057611). The alpha-ketoglutarate-dependent dioxygenase esdpJ does not seem to be involved in this pathway (PubMed:35057611).
  Evidence for the pathway: experimental (PMID:35057611)

Pathway: terpenoid biosynthesis (secondary metabolite biosynthesis) in Penicillium shearii (Eupenicillium shearii).
